Organism: Pseudomonas aeruginosa PAO1
Location: Cell inner membrane; Multi-pass membrane protein
General function: Involved in lactate transmembrane transporter activity
Specific function: Transports L-lactate across the membrane. Can also transport D-lactate and glycolate. Seems to be driven by a proton motive force

## Reactions
(S)-lactate[periplasm] + H+[periplasm] => (S)-lactate[cytosol] + H+[cytosol]

## Metabolites
D-Lactic acid; Glycolic acid; Hydrogen ion; L-Lactic acid

## Gene Ontology
Function: carboxylic acid transmembrane transporter activity; lactate transmembrane transporter activity; monocarboxylic acid transmembrane transporter activity; organic acid transmembrane transporter activity; substrate-specific transmembrane transporter activity; transmembrane transporter activity; transporter activity
Process: anion transport; establishment of localization; ion transport; lactate transport; organic anion transport; transport

Protein: L-lactate permease (lldP, PA4770)